MAPK/ERK Pathway as a Central Regulator in Vertebrate Organ Regeneration
MAPK/ERK Pathway as a Central Regulator in Vertebrate Organ Regeneration. Xiaomin Wen, et al. Int J Mol Sci. 2022 Feb;23(3):1464. PMC8835994, F3

The role of MAPK/ERK signaling in vertebrate organ regeneration. Schematic of effects of MAPK/ERK activation on cellular responses and regenerative outcomes during multiple organ regeneration processes (appendages, heart, liver, eye, peripheral/central nervous system) in vertebrate animal studies.
